fanconi anemia group E protein
KEGG ortholog K10892
Symbol: FANCE

[Pathways]
  Fanconi anemia pathway (map03460)

[Diseases]
  Fanconi anemia (H00238)

[Functional classification]
  KEGG Orthology (KO) > Brite Hierarchies > Protein families: genetic information processing > DNA repair and recombination proteins
  DNA repair and recombination proteins > Eukaryotic type > DSBR (double strand breaks repair) > FA (Fanconi anemia) pathway > FA core complex

[Genes in model organisms]
  Homo sapiens (human): FANCE
  Mus musculus (house mouse): Fance
  Rattus norvegicus (rat): Fance
  Danio rerio (zebrafish): fance

[References]
  Pace P et al. FANCE: the link between Fanconi anaemia complex assembly and activity. EMBO J 21:3414-23 (2002) doi:10.1093/emboj/cdf355
